Relations of Homo sapiens MIR4324 in Comparative Toxicogenomics Database, through Pathway Commons

MIR4324 is affected by 17beta-estradiol [PMID 30328349]; progesterone [PMID 30328349]; sodium arsenite [PMID 29207610].